MNXR148360: oximase

Reaction: pyruvate (MNXM23) + acetone oxime (MNXM4429) = acetone (MNXM398) + pyruvic oxime (MNXM734320)
Mass and charge balanced.
EC numbers: 2.6.3.1 (oximinotransferase)

The same reaction in each source database:
- MetaCyc OXIMINOTRANSFERASE-RXN: acetone + pyruvic oxime = acetone-oxime + pyruvate
- ModelSEED rxn20497 (oximase; OXIMINOTRANSFERASE-RXN.c; oximinotransferase; pyruvate-acetone oximinotransferase; pyruvate-oxime:acetone oximinotransferase; transoximase; transoximinase): Acetone + pyruvic oxime = Pyruvate + Acetoxime
